CACNA1D: pathway-derived functional interactions
Reactome functional interaction network. Organism: Homo sapiens.

- CACNA1D is acted on by [activation] CABP1, CABP2.
- CACNA1D is acted on by [catalysis] APP.
- CACNA1D is functionally linked, without direction, to [same complex, shared input] NCAM1.
- CACNA1D is functionally linked, without direction, to [same complex] CACNA2D2, CACNB2.